Eukaryotic translation initiation factor 4F, EIF4A1 and EIF4G1 variant
Organism: Homo sapiens
Complex Portal accession: CPX-2666
Also called: eIF4F; Eukarytoic initiation factor eIF4F
Assembly: Heterotrimer

Eukaryotic translation initiation factor 4F (eIF4F) consists of three subunits, eIF4A, eIF4E, and eIF4G. Cap-dependent translation initiation commences with the binding of the cap structure (m7GTP) found at the 5 prime end of mRNA to eIF4E subunit. The eIF4F complex then loads mRNAs onto the 40S ribosomal subunit together with eIF3. Subunit eIF4A is an ATP-dependent RNA helicase involved in cap recognition and is required for mRNA binding to ribosome. eIF4G subunit serves as a scaffold for eIF4A and eIF4E subunits.

Properties: eIF4F complex assembly is partly coordinated by mTORC1 (CPX-503).

Gene Ontology: eukaryotic translation initiation factor 4F complex (GO:0016281); translation initiation factor activity (GO:0003743); translational initiation (GO:0006413)

Components:
- EIF4E (Eukaryotic translation initiation factor 4E, UniProt P06730), 1 copy
- EIF4A1 (Eukaryotic initiation factor 4A-I, UniProt P60842), 1 copy
- EIF4G1 (Eukaryotic translation initiation factor 4 gamma 1, UniProt Q04637), 1 copy

EC: 3.6.4.13
PDB structures: 2w97, 4aza
Evidence: biological system reconstruction evidence based on inference from background scientific knowledge used in manual assertion (ECO:0005547)
References: PMID 19239892, PMID 29169064